# hsa-miR-376c-3p

Organism: Homo sapiens
Source: miRTarBase
Content: experimentally tested microRNA to target interactions; genes are those of the organism named

Repressed targets with strong evidence (12):
- GSTZ1 (glutathione S-transferase zeta 1): Luciferase reporter assay, Microarray, qRT-PCR; PMID 32357971
- UGT2B17 (UDP glucuronosyltransferase family 2 member B17): Luciferase reporter assay, qRT-PCR; Luciferase reporter assay; PMID 26385605, 26163549
- GRB2 (growth factor receptor bound protein 2): Luciferase reporter assay, qRT-PCR, Western blot (site GGCUGGUAUUCUCUCUAUGCA, GGCUGGUAUUCguaucucuCA); PMID 23922722
- ACVR1C (activin A receptor type 1C): Luciferase reporter assay, Western blot, Reporter assay;Western blot;qRT-PCR (site GAGTTGACTTCATCCAATCTCTATGTA, GAGTTGACTTCATCCAATGTCTATGTA); Luciferase reporter assay, qRT-PCR, Western blot (site GAGTTGACTTCATCCAATCTCTATGT, GAGTTGACTTCATCCAATCTGAUACT); PMID 21224400, 23424236
- NR5A2 (nuclear receptor subfamily 5 group A member 2): Luciferase reporter assay (site AAUUAUUCUAUGU, GUUGACUCUUAAAAUCUAUGU); PMID 27049310
- UGT2B15 (UDP glucuronosyltransferase family 2 member B15): Luciferase reporter assay, qRT-PCR; Luciferase reporter assay; PMID 26385605, 26163549
- BMI1 (BMI1 proto-oncogene, polycomb ring finger): Luciferase reporter assay, qRT-PCR, Western blot; PMID 27345009
- RUNX2 (RUNX family transcription factor 2): Immunoprecipitaion, Luciferase reporter assay, Microarray, qRT-PCR, Western blot; PMID 27760788
- TGFA (transforming growth factor alpha): Luciferase reporter assay, Western blot; PMID 23631646
- BCL2 (BCL2 apoptosis regulator): Flow, Immunohistochemistry, qRT-PCR, Western blot; PMID 27965982
- TGFBR1 (transforming growth factor beta receptor 1): Luciferase reporter assay, qRT-PCR, Western blot (site tgcTGAAAGT--CTCTATGTT,  guuaccuuUUUUCUCUAUGUc); PMID 23424236
- IGF1R (insulin like growth factor 1 receptor): Luciferase reporter assay, qRT-PCR, Western blot (site CAUGGGUCUUACAGUUCUAUGUU); PMID 22747855

Weak evidence from HITS-CLIP, PMID 19536157 (2):
- ANK1 (ankyrin 1)
- TIMM8A (translocase of inner mitochondrial membrane 8A)

Weak evidence from HITS-CLIP, PMID 23313552 (3):
PDPK1, SKIL, TNFRSF10B

Weak evidence from HITS-CLIP, PMID 23824327 (3):
CBX4 GOLGA7B PRRG3

Weak evidence from HITS-CLIP, PMID 24374217 (11):
- ATM (ATM serine/threonine kinase)
- BBS4 (Bardet-Biedl syndrome 4)
- CDK14 (cyclin dependent kinase 14)
- ERO1B (endoplasmic reticulum oxidoreductase 1 beta)
- FXR2 (FMR1 autosomal homolog 2)
- MTRNR2L1 (MT-RNR2 like 1 (pseudogene))
- MTRNR2L2 (MT-RNR2 like 2 (pseudogene))
- MTRNR2L6 (MT-RNR2 like 6 (pseudogene))
- MTRNR2L8 (MT-RNR2 like 8 (pseudogene))
- PRKCH (protein kinase C eta)
- TMEM106B (transmembrane protein 106B)

Weak evidence from HITS-CLIP, PMID 27418678 (2):
- NEDD4L (NEDD4 like E3 ubiquitin protein ligase)
- TAT (tyrosine aminotransferase)

Weak evidence from PAR-CLIP, PMID 20371350 (8):
- ANKRD36 (ankyrin repeat domain 36)
- ARF6 (ARF GTPase 6)
- DFFA (DNA fragmentation factor subunit alpha)
- FOXJ3 (forkhead box J3)
- JADE3 (jade family PHD finger 3)
- ORC4 (origin recognition complex subunit 4)
- PRPS1L1 (phosphoribosyl pyrophosphate synthetase 1 like 1)
- YTHDF1 (YTH N6-methyladenosine RNA binding protein F1)

Weak evidence from PAR-CLIP, PMID 21572407 (14):
- ENOX2 (ecto-NOX disulfide-thiol exchanger 2)
- SYF2 (SYF2 pre-mRNA splicing factor)
- SIAH2 (siah E3 ubiquitin protein ligase 2)
- ZNF829 (zinc finger protein 829)
- RPS6KA5 (ribosomal protein S6 kinase A5)
- ADH4 (alcohol dehydrogenase 4 (class II), pi polypeptide)
- ENPP5 (ectonucleotide pyrophosphatase/phosphodiesterase family member 5)
- RTN4 (reticulon 4)
- FAM8A1 (family with sequence similarity 8 member A1)
- RAB1A (RAB1A, member RAS oncogene family)
- TVP23C (trans-golgi network vesicle protein 23 homolog C)
- DAPK1 (death associated protein kinase 1)
- SNCB (synuclein beta)
- ATAT1 (alpha tubulin acetyltransferase 1)

Weak evidence from PAR-CLIP, PMID 22012620 (4):
- BCL11A (BCL11 transcription factor A)
- MC2R (melanocortin 2 receptor)
- VLDLR (very low density lipoprotein receptor)
- CENPA (centromere protein A)

Weak evidence from PAR-CLIP, PMID 22291592 (1):
- CLDN1 (claudin 1)

Weak evidence from PAR-CLIP, PMID 23446348 (12):
ARHGAP42, CD59, DNAJB14, ELF4, FNBP1L, FRS2, LSM14A, MDM2, RBM20, SP4, UBE2D3, ZNFX1

Weak evidence from PAR-CLIP, PMID 23592263 (9):
METTL22 TMEM170B PSPC1 BZW1 FZD6 SNRNP27 TSPAN6 G3BP1 WNT10B

Weak evidence from PAR-CLIP, PMID 24398324 (1):
- CHEK2 (checkpoint kinase 2)

Weak evidence from PAR-CLIP, PMID 26701625 (1):
SECISBP2L

Weak evidence from PAR-CLIP, PMID 27292025 (1):
MORF4L2

Weak evidence from qRT-PCR, PMID 28078002 (1):
CYTOR
